a 2-acyl-6-[alpha-D-mannosyl-(1->6)-alpha-D-mannosyl-(1->4)-alpha-D-glucosaminyl]-1-(1-radyl,2-acyl-sn-glycero-3-phospho)-1D-myo-inositol + a di-trans,poly-cis-dolichyl beta-D-mannosyl phosphate = a 2-acyl-6-(alpha-D-mannosyl-(1->2)-alpha-D-mannosyl-(1->6)-alpha-D-mannosyl-(1->4)-alpha-D-glucosaminyl)-1-(1-radyl,2-acyl-sn-glycero-3-phospho)-1D-myo-inositol + a di-trans,poly-cis-dolichyl phosphate + H(+)
Rhea reaction RHEA:61000

Left side:
- a 2-acyl-6-[alpha-D-mannosyl-(1->6)-alpha-D-mannosyl-(1->4)-alpha-D-glucosaminyl]-1-(1-radyl,2-acyl-sn-glycero-3-phospho)-1D-myo-inositol [2-acyl-6-[α-D-mannosyl-(1→6)-α-D-mannosyl-(1→4)-α-D-glucosaminyl]-1-(1-radyl,2-acyl-sn-glycero-3-phospho)-1D-myo-inositol zwitterion]: CHEBI:144028; formula C29H47NO27PR3, charge 0; SMILES [1*]OC[C@@H](COP(=O)([O-])O[C@@H]1[C@H](OC([3*])=O)[C@H](O)[C@@H](O)[C@H](O)[C@H]1O[C@H]1O[C@H](CO)[C@@H](O[C@H]2O[C@H](CO[C@H]3O[C@H](CO)[C@@H](O)[C@H](O)[C@@H]3O)[C@@H](O)[C@H](O)[C@@H]2O)[C@H](O)[C@H]1[NH3+])OC([2*])=O
- a di-trans,poly-cis-dolichyl beta-D-mannosyl phosphate: POLYMER:19501; formula C26H46O9P(C5H8)n-1, charge (-1)(0)n-1; polymer of CHEBI:58211
Right side:
- a 2-acyl-6-(alpha-D-mannosyl-(1->2)-alpha-D-mannosyl-(1->6)-alpha-D-mannosyl-(1->4)-alpha-D-glucosaminyl)-1-(1-radyl,2-acyl-sn-glycero-3-phospho)-1D-myo-inositol [2-acyl-6-(α-D-mannosyl-(1→2)-α-D-mannosyl-(1→6)-α-D-mannosyl-(1→4)-α-D-glucosaminyl)-1-(1-radyl,2-acyl-sn-glycero-3-phospho)-1D-myo-inositol zwitterion]: CHEBI:144074; formula C35H57NO32PR3, charge 0; SMILES [1*]OC[C@@H](COP(=O)([O-])O[C@@H]1[C@H](OC([3*])=O)[C@H](O)[C@@H](O)[C@H](O)[C@H]1O[C@H]1O[C@H](CO)[C@@H](O[C@H]2O[C@H](CO[C@H]3O[C@H](CO)[C@@H](O)[C@H](O)[C@@H]3O[C@H]3O[C@H](CO)[C@@H](O)[C@H](O)[C@@H]3O)[C@@H](O)[C@H](O)[C@@H]2O)[C@H](O)[C@H]1[NH3+])OC([2*])=O
- a di-trans,poly-cis-dolichyl phosphate: POLYMER:19498; formula C20H35O4P(C5H8)n-1, charge (-2)(0)n-1; polymer of CHEBI:57683
- H(+) [hydron]: CHEBI:15378; formula H, charge 1; SMILES [H+]
Status: preliminary, chemically balanced.
Comment: Indirect evidence by complementation studies

Enzymes curated in Swiss-Prot (5 proteins, 5 organisms):
- Bos taurus (Bovine): PIGB, GPI alpha-1,2-mannosyltransferase 3 (Q1LZA0; physiological direction left-to-right; by similarity)
- Danio rerio (Zebrafish) (Brachydanio rerio): pigb, GPI alpha-1,2-mannosyltransferase 3 (Q7SXZ1; physiological direction left-to-right; by similarity)
- Homo sapiens (Human): PIGB, GPI alpha-1,2-mannosyltransferase 3 (Q92521; physiological direction left-to-right; curator inference; PMID:17311586)
- Mus musculus (Mouse): Pigb, GPI alpha-1,2-mannosyltransferase 3 (Q9JJQ0; physiological direction left-to-right; by similarity)
- Xenopus laevis (African clawed frog): pigb, GPI alpha-1,2-mannosyltransferase 3 (Q4V7R2; physiological direction left-to-right; by similarity)

Literature: PMID:17311586
